Organism: Cronobacter sakazakii (strain ATCC BAA-894) (Enterobacter sakazakii)

Sub-pathway: glycerone phosphate from L-rhamnose
Step 1 of 3: L-rhamnose isomerase, gene rhaA (ESA_03849), UniProt A7ML61, EC 5.3.1.14
  L-rhamnopyranose = L-rhamnulose [RHEA:23160]
  Cofactors: Mn(2+)
  Location: Cytoplasm
  Function: Catalyzes the interconversion of L-rhamnose and L-rhamnulose.
  Evidence for the pathway: by sequence model
Step 3 of 3: Rhamnulose-1-phosphate aldolase, gene rhaD (ESA_03850), UniProt A7ML62, EC 4.1.2.19
  L-rhamnulose 1-phosphate = (S)-lactaldehyde + dihydroxyacetone phosphate [RHEA:19689]
  Cofactors: Zn(2+)
  Location: Cytoplasm
  Evidence for the pathway: by sequence model

Pathway: L-rhamnose degradation (carbohydrate degradation) in Cronobacter sakazakii (strain ATCC BAA-894) (Enterobacter sakazakii).
